Ligand: SST
Organism: Homo sapiens
Protein name: Somatostatin

Receptors in cell-cell communication lists:
SSTR1 (Somatostatin receptor type 1): listed by Baccin 2019 (via LIANA), CellCall (via LIANA), CellChatDB (via LIANA), CellChatDB v2, CellPhoneDB (via LIANA), CellPhoneDB v5, CellTalkDB, Cellinker (via LIANA), ConnectomeDB2025, EMBRACE (via LIANA), Guide to Pharmacology (via LIANA), LIANA consensus, LRdb, NeuronChatDB, NicheNet v1, NicheNet v2, OmniPath ligrecextra, Pavlicev 2017, Qiao 2014, Ramilowski 2015, connectomeDB2020, iTALK; SOMATOSTATIN signalling; secreted signaling; KEGG: hsa04080; Signaling by Somatostatin; ligand-receptor; Neuropeptide; secreted ligand; literature supported; stimulation; PMID 9784130, 8769372, 9650799, 10598788, 9600011, 15333679, 7988476, 11520208, 9724791, 1346068
SSTR2 (Somatostatin receptor type 2): listed by Baccin 2019 (via LIANA), CellCall (via LIANA), CellChatDB (via LIANA), CellChatDB v2, CellPhoneDB v5, CellTalkDB, Cellinker (via LIANA), ConnectomeDB2025, EMBRACE (via LIANA), Guide to Pharmacology (via LIANA), HPMR (via LIANA), LIANA consensus, LRdb, NeuronChatDB, NicheNet v1, NicheNet v2, OmniPath ligrecextra, Pavlicev 2017, Qiao 2014, Ramilowski 2015, connectomeDB2020, iTALK; SOMATOSTATIN signalling; secreted signaling; KEGG: hsa04080; Signaling by Somatostatin; ligand-receptor; Neuropeptide; secreted ligand; literature supported; stimulation; PMID 10598788, 8702767, 9784130, 8769372, 9650799, 15333679, 7988476, 11520208, 9724791, 9652348, 1346068, 35578016, 35446253, 35739238, 36138141, 35595746
SSTR4 (Somatostatin receptor type 4): listed by Baccin 2019 (via LIANA), CellChatDB (via LIANA), CellChatDB v2, CellPhoneDB (via LIANA), CellPhoneDB v5, CellTalkDB, Cellinker (via LIANA), ConnectomeDB2025, EMBRACE (via LIANA), Guide to Pharmacology (via LIANA), HPMR (via LIANA), LIANA consensus, LRdb, NeuronChatDB, NicheNet v1, NicheNet v2, OmniPath ligrecextra, Pavlicev 2017, Qiao 2014, Ramilowski 2015, connectomeDB2020, iTALK; SOMATOSTATIN signalling; secreted signaling; KEGG: hsa04080; Signaling by Somatostatin; ligand-receptor; Neuropeptide; secreted ligand; literature supported; stimulation; PMID 9784130, 8769372, 9650799, 10598788, 9600011, 15333679, 7988476, 11520208, 9724791, 8100352, 35739238, 10433861
SSTR3 (Somatostatin receptor type 3): listed by Baccin 2019 (via LIANA), CellCall (via LIANA), CellChatDB (via LIANA), CellChatDB v2, CellPhoneDB v5, CellTalkDB, Cellinker (via LIANA), ConnectomeDB2025, EMBRACE (via LIANA), Guide to Pharmacology (via LIANA), LIANA consensus, LRdb, NeuronChatDB, NicheNet v1, NicheNet v2, OmniPath ligrecextra, Pavlicev 2017, Qiao 2014, Ramilowski 2015, connectomeDB2020, iTALK; SOMATOSTATIN signalling; secreted signaling; KEGG: hsa04080; Signaling by Somatostatin; ligand-receptor; Neuropeptide; secreted ligand; literature supported; stimulation; PMID 9784130, 8769372, 9650799, 10598788, 15333679, 7988476, 11520208, 9724791, 8097479, 9600011, 1337145
SSTR5 (Somatostatin receptor type 5): listed by Baccin 2019 (via LIANA), CellCall (via LIANA), CellChatDB (via LIANA), CellChatDB v2, CellPhoneDB v5, CellTalkDB, Cellinker (via LIANA), ConnectomeDB2025, Guide to Pharmacology (via LIANA), HPMR (via LIANA), LIANA consensus, LRdb, NicheNet v1, NicheNet v2, OmniPath ligrecextra, Pavlicev 2017, Qiao 2014, Ramilowski 2015, connectomeDB2020, iTALK; SOMATOSTATIN signalling; secreted signaling; KEGG: hsa04080; Signaling by Somatostatin; ligand-receptor; secreted ligand; literature supported; stimulation; PMID 7908405, 8769372, 9784130, 9650799, 10598788, 9600011, 15333679, 7988476, 11520208, 9724791, 9652348
ADRA2A (Alpha-2A adrenergic receptor): listed by CellTalkDB, LIANA consensus, LRdb, NicheNet v1, OmniPath ligrecextra; predicted; PMID 32196115
GRM7 (Metabotropic glutamate receptor 7): listed by CellTalkDB, LIANA consensus, LRdb, NicheNet v1, OmniPath ligrecextra; predicted; PMID 32196115
MTNR1A (Melatonin receptor type 1A): listed by CellTalkDB, LIANA consensus, LRdb, NicheNet v1, OmniPath ligrecextra; predicted; PMID 32196115
ACKR3 (Atypical chemokine receptor 3): listed by NicheNet v1; predicted
ADORA1 (Adenosine receptor A1): listed by NicheNet v1; predicted
ADORA3 (Adenosine receptor A3): listed by NicheNet v1; predicted
ADRA2B (Alpha-2B adrenergic receptor): listed by NicheNet v1; predicted
ADRA2C (Alpha-2C adrenergic receptor): listed by NicheNet v1; predicted
AGTR2 (Type-2 angiotensin II receptor): listed by NicheNet v1; predicted
APLNR (Apelin receptor): listed by NicheNet v1; predicted
BDKRB1 (B1 bradykinin receptor): listed by NicheNet v1; predicted
BDKRB2 (B2 bradykinin receptor): listed by NicheNet v1; predicted
C3AR1 (C3a anaphylatoxin chemotactic receptor): listed by NicheNet v1; predicted
C5AR1 (C5a anaphylatoxin chemotactic receptor 1): listed by NicheNet v1; predicted
CASR (Extracellular calcium-sensing receptor): listed by NicheNet v1; predicted
CCR1 (C-C chemokine receptor type 1): listed by NicheNet v1; predicted
CCR10 (C-C chemokine receptor type 10): listed by NicheNet v1; predicted
CCR2 (C-C chemokine receptor type 2): listed by NicheNet v1; predicted
CCR3 (C-C chemokine receptor type 3): listed by NicheNet v1; predicted
CCR4 (C-C chemokine receptor type 4): listed by NicheNet v1; predicted
CCR5 (C-C chemokine receptor type 5): listed by NicheNet v1; predicted
CCR6 (C-C chemokine receptor type 6): listed by NicheNet v1; predicted
CCR7 (C-C chemokine receptor type 7): listed by NicheNet v1; predicted
CCR8 (C-C chemokine receptor type 8): listed by NicheNet v1; predicted
CCR9 (C-C chemokine receptor type 9): listed by NicheNet v1; predicted
CHRM2 (Muscarinic acetylcholine receptor M2): listed by NicheNet v1; predicted
CHRM4 (Muscarinic acetylcholine receptor M4): listed by NicheNet v1; predicted
CNR1 (Cannabinoid receptor 1): listed by NicheNet v1; predicted
CNR2 (Cannabinoid receptor 2): listed by NicheNet v1; predicted
CXCR1 (C-X-C chemokine receptor type 1): listed by NicheNet v1; predicted
CXCR2 (C-X-C chemokine receptor type 2): listed by NicheNet v1; predicted
CXCR3 (C-X-C chemokine receptor type 3): listed by NicheNet v1; predicted
CXCR4 (C-X-C chemokine receptor type 4): listed by NicheNet v1; predicted
CXCR5 (C-X-C chemokine receptor type 5): listed by NicheNet v1; predicted
CXCR6 (C-X-C chemokine receptor type 6): listed by NicheNet v1; predicted
DRD2 (Dopamine receptor D2): listed by NicheNet v1; predicted
DRD3 (Dopamine receptor D3): listed by NicheNet v1; predicted
DRD4 (Dopamine receptor D4): listed by NicheNet v1; predicted
FPR1 (N-formyl peptide receptor 1): listed by NicheNet v1; predicted
FPR2 (N-formyl peptide receptor 2): listed by NicheNet v1; predicted
GABBR1 (Gamma-aminobutyric acid type B receptor subunit 1): listed by NicheNet v1; predicted
GABBR2 (Gamma-aminobutyric acid type B receptor subunit 2): listed by NicheNet v1; predicted
GALR1 (Galanin receptor type 1): listed by NicheNet v1; predicted
GALR2 (Galanin receptor type 2): listed by NicheNet v1; predicted
GALR3 (Galanin receptor type 3): listed by NicheNet v1; predicted
GPER1 (G protein-coupled estrogen receptor 1): listed by NicheNet v1; predicted
GPR107 (Protein GPR107): listed by Pavlicev 2017
GPR17 (Uracil nucleotide/cysteinyl leukotriene receptor): listed by NicheNet v1; predicted
GPR18 (N-arachidonyl glycine receptor): listed by NicheNet v1; predicted
GPR55 (G protein-coupled receptor 55): listed by NicheNet v1; predicted
GRM2 (Metabotropic glutamate receptor 2): listed by NicheNet v1; predicted
GRM3 (Metabotropic glutamate receptor 3): listed by NicheNet v1; predicted
GRM4 (Metabotropic glutamate receptor 4): listed by NicheNet v1; predicted
GRM6 (Metabotropic glutamate receptor 6): listed by NicheNet v1; predicted
GRM8 (Metabotropic glutamate receptor 8): listed by NicheNet v1; predicted
HCAR1 (Hydroxycarboxylic acid receptor 1): listed by NicheNet v1; predicted
HCAR2 (Hydroxycarboxylic acid receptor 2): listed by NicheNet v1; predicted
HCAR3 (Hydroxycarboxylic acid receptor 3): listed by NicheNet v1; predicted
HRH3 (Histamine H3 receptor): listed by NicheNet v1; predicted
HRH4 (Histamine H4 receptor): listed by NicheNet v1; predicted
HTR1A (5-hydroxytryptamine receptor 1A): listed by NicheNet v1; predicted
HTR1B (5-hydroxytryptamine receptor 1B): listed by NicheNet v1; predicted
HTR1D (5-hydroxytryptamine receptor 1D): listed by NicheNet v1; predicted
HTR1F (5-hydroxytryptamine receptor 1F): listed by NicheNet v1; predicted
HTR5A (5-hydroxytryptamine receptor 5A): listed by NicheNet v1; predicted
LPAR1 (Lysophosphatidic acid receptor 1): listed by NicheNet v1; predicted
LPAR2 (Lysophosphatidic acid receptor 2): listed by NicheNet v1; predicted
LPAR3 (Lysophosphatidic acid receptor 3): listed by NicheNet v1; predicted
LPAR5 (Lysophosphatidic acid receptor 5): listed by NicheNet v1; predicted
MCHR1 (Melanin-concentrating hormone receptor 1): listed by NicheNet v1; predicted
MTNR1B (Melatonin receptor type 1B): listed by NicheNet v1; predicted
NMUR1 (Neuromedin-U receptor 1): listed by NicheNet v1; predicted
NMUR2 (Neuromedin-U receptor 2): listed by NicheNet v1; predicted
NPBWR1 (Neuropeptides B/W receptor type 1): listed by NicheNet v1; predicted
NPY1R (Neuropeptide Y receptor type 1): listed by NicheNet v1; predicted
NPY2R (Neuropeptide Y receptor type 2): listed by NicheNet v1; predicted
NPY4R (Neuropeptide Y receptor type 4): listed by NicheNet v1; predicted
NPY5R (Neuropeptide Y receptor type 5): listed by NicheNet v1; predicted
OPRD1 (Delta-type opioid receptor): listed by NicheNet v1; predicted
OPRK1 (Kappa-type opioid receptor): listed by NicheNet v1; predicted
OPRL1 (Nociceptin receptor): listed by NicheNet v1; predicted
OPRM1 (Mu-type opioid receptor): listed by NicheNet v1; predicted
OXGR1 (2-oxoglutarate receptor 1): listed by NicheNet v1; predicted
P2RY12 (P2Y purinoceptor 12): listed by NicheNet v1; predicted
P2RY13 (P2Y purinoceptor 13): listed by NicheNet v1; predicted
P2RY14 (P2Y purinoceptor 14): listed by NicheNet v1; predicted
P2RY4 (P2Y purinoceptor 4): listed by NicheNet v1; predicted
PTGDR2 (Prostaglandin D2 receptor 2): listed by NicheNet v1; predicted
PTGER3 (Prostaglandin E2 receptor EP3 subtype): listed by NicheNet v1; predicted
RXFP3 (Relaxin-3 receptor 1): listed by NicheNet v1; predicted
RXFP4 (Relaxin-3 receptor 2): listed by NicheNet v1; predicted
S1PR1 (Sphingosine 1-phosphate receptor 1): listed by NicheNet v1; predicted
S1PR2 (Sphingosine 1-phosphate receptor 2): listed by NicheNet v1; predicted
S1PR3 (Sphingosine 1-phosphate receptor 3): listed by NicheNet v1; predicted
S1PR4 (Sphingosine 1-phosphate receptor 4): listed by NicheNet v1; predicted
S1PR5 (Sphingosine 1-phosphate receptor 5): listed by NicheNet v1; predicted
SUCNR1 (Succinate receptor 1): listed by NicheNet v1; predicted
TAS2R1 (Taste receptor type 2 member 1): listed by NicheNet v1; predicted
TAS2R10 (Taste receptor type 2 member 10): listed by NicheNet v1; predicted
TAS2R13 (Taste receptor type 2 member 13): listed by NicheNet v1; predicted
TAS2R14 (Taste receptor type 2 member 14): listed by NicheNet v1; predicted
TAS2R16 (Taste receptor type 2 member 16): listed by NicheNet v1; predicted
TAS2R3 (Taste receptor type 2 member 3): listed by NicheNet v1; predicted
TAS2R31 (Taste receptor type 2 member 31): listed by NicheNet v1; predicted
TAS2R38 (Taste receptor type 2 member 38): listed by NicheNet v1; predicted
TAS2R39 (Taste receptor type 2 member 39): listed by NicheNet v1; predicted
TAS2R4 (Taste receptor type 2 member 4): listed by NicheNet v1; predicted
TAS2R40 (Taste receptor type 2 member 40): listed by NicheNet v1; predicted
TAS2R41 (Taste receptor type 2 member 41): listed by NicheNet v1; predicted
TAS2R46 (Taste receptor type 2 member 46): listed by NicheNet v1; predicted
TAS2R60 (Taste receptor type 2 member 60): listed by NicheNet v1; predicted
TAS2R7 (Taste receptor type 2 member 7): listed by NicheNet v1; predicted